Vmn2r120 (MGI:MGI:3644483)
Organism: Mus musculus
Type: Gene Ontology causal activity model

Annotated activities:
- Vmn2r120 has G protein-coupled olfactory receptor activity; occurs in vomeronasal sensory neuron [PMID 29465786]
- Vmn2r120 acts causally upstream of or within neuron differentiation [PMID 29465786]